Pathway figure: NOD2, an Intracellular Innate Immune Sensor Involved in Host Defense and Crohn's Disease
Paper: NOD2, an Intracellular Innate Immune Sensor Involved in Host Defense and Crohn's Disease. Warren Strober, et al. Mucosal Immunol. 2011 Sep;4(5):484-495. PMC3773501, Figure 1
Candidate Homo sapiens genes, from OCR of the figure and alias matching: NOD2, ATG16L1, MAVS, IRF3, IRF4

Caption: This figure provides an overview of the major signaling pathways of NOD2. The central and perhaps dominant pathway is the RICK-dependent pathway that involves activation of RICK followed by downstream activation of TAK1; this then leads to activation of MAP kinases and NF-kB. As indicated in the text, interaction of NOD2 with CARD 9 or Bid may determine which downstream components are activated. On the right side of the figure a RICK-independent NOD2 signaling pathway initiated by viral ssRNA is depicted; this involves binding of ssRNA to NOD2 followed by interaction with MAVS, an adaptor protein associated with mitochondria. This leads to activation of IRF3 and induction of type I interferon. On the left side of the figure interaction of NOD2 with the autophagy proteins in depicted. Such interaction can take the form of RICK-independent interaction with ATG16L1 and trafficking of the latter to the cell membrane, or RICK-dependent (and therefore NF-kB-dependent activation of autophagy proteins. Through this pathway NOD2 can affect bacterial handling and elimination or antigen presentation.
